Compound: Myristicin
KEGG compound C10480

Properties:
- Formula: C11H12O3
- Exact mass: 192.0786
- Mol weight: 192.21

Classification:
- Phytochemical compounds > Phenylpropanoids > Monolignols > Others

Cross-references:
- CAS: 607-91-0
- PubChem: 12663
- KNApSAcK: C00002762
- NIKKAJI: J36.670F
